Pathway figure: Key cytokines and transcription factors involved in the regulation of megakaryocyte maturation
Paper: New Insights into the Differentiation of Megakaryocytes from Hematopoietic Progenitors. Leila J Noetzli, et al. Arterioscler Thromb Vasc Biol. ;39(7):1288-1300. PMC6594866, F2
Automatic matches of the figure's words to Homo sapiens gene names (unchecked): TPO, MPL, IL1B, GATA1, FLI1, ETV6, GATA2, NFE2, NOTCH4, CCL5, IGF1

Caption: Megakaryopoiesis is regulated at multiple stages via cytokines (blue). In the classical pathway, megakaryopoiesis begins with thrombopoietin signaling via it’s receptor c-mpl (red), which is expressed throughout every differentiation stage; from the hematopoietic stem cell (HSC) through to platelets produced from the mature megakaryocyte (MK). Various lineage fate decisions lead to the upregulation of transcription factors and consequent surface receptor expression, which are currently used to define a committed, mature MK. Expression of GATA1/FOG1 and FLI-1 lead to expression of CD41 (orange), CD42b (grey) and GPIX (grey), respectively. The expression of RUNX1 and NFE2 are crucial in terminal maturation processes, including polyploidization (upregulation of MYH10, downregulation of MYH10 and Notch4) and cytoskeletal rearrangement (expression of Tubulin B1 (green)). In addition to TPO, other cytokines have been found to affect megakaryopoiesis, both in a TPO-dependent (IL-1β, IL-3, IL-6, YRSACT) and independent fashion (IL-1α, CCL5 IGF-1).
